mTORC2
Signalling relations curated in SPIKE. Organism: Homo sapiens.

- Complex with members: MTOR, RICTOR, MAPKAP1, MLST8
- Upstream: TELO2 activates (+) mTORC2 by physical interaction, acting on MTOR [Kaizuka 2010, PMID 20427287]
- Upstream: TTI1 activates (+) mTORC2 by physical interaction, acting on MTOR [Kaizuka 2010, PMID 20427287]
- Downstream: mTORC2 activates (+) Akt by phosphorylation, acting on AKT3 [Yang 2007, PMID 17680028]